Relations of Homo sapiens KDM5A in PhosphoSitePlus, through Pathway Commons

KDM5A has its phosphorylation controlled by AKT1 [PMID 25159151, 27292631].